MNXR158705: 2, 4-Dienoyl Coenzyme A Reductase (NADPH)

Reaction: Trans-3-Cis-8,11,14-Eicosatetraenoyl Coenzyme A (MNXM1092059) + NADP(+) (MNXM5) = H(+) (MNXM1) + NADPH (MNXM738702) + 2-Trans-Cis,Cis,Cis,Cis-4,8,11,14-Eicosapentaenoyl Coenzyme A (MNXM744492)
Mass and charge balanced.

The same reaction in each source database:
- BiGG HMR_3446 (2, 4-Dienoyl Coenzyme A Reductase (NADPH)): Nicotinamide adenine dinucleotide phosphate + Trans-3-Cis-8,11,14-Eicosatetraenoyl Coenzyme A = H+ + Nicotinamide adenine dinucleotide phosphate - reduced + 2-Trans-Cis,Cis,Cis,Cis-4,8,11,14-Eicosapentaenoyl Coenzyme A
- BiGG RE2996X (2,4-Dienoyl Coenzyme A Reductase (NADPH)): Nicotinamide adenine dinucleotide phosphate + Trans-3-Cis-8,11,14-Eicosatetraenoyl Coenzyme A = H+ + Nicotinamide adenine dinucleotide phosphate - reduced + 2-Trans-Cis,Cis,Cis,Cis-4,8,11,14-Eicosapentaenoyl Coenzyme A
